MNXR195514: NADPH Quinone Reductase (Menaquinone-8)

Reaction: Menaquinol 8 + NADP(+) = MK-8 + H(+) + NADPH
Mass and charge balanced.

The same reaction in each source database:
- BiGG NADPHQR3 (NADPH Quinone Reductase (Menaquinone-8)): Menaquinol 8 + Nicotinamide adenine dinucleotide phosphate = H+ + Menaquinone 8 + Nicotinamide adenine dinucleotide phosphate - reduced
